Autocrine/paracrine induction of osteogenesis in hMSCs by PKA signaling
cAMP/PKA pathway activation in human mesenchymal stem cells in vitro results in robust bone formation in vivo. Ramakrishnaiah Siddappa, et al. Proc Natl Acad Sci U S A. 2008 May 20;105(20):7281-7286. PMC2387183, F4

Model for autocrine/paracrine induction of osteogenesis in hMSCs by PKA signaling. db-cAMP induces direct expression of BMP target genes such as ID-2 and ID-4 via CREB resulting in cell-autonomous stimulation of osteogenesis whereas expression of BMP-2, proosteogenic cytokines, and growth factors results in paracrine induction of bone formation.

Candidate Homo sapiens genes, from OCR of the figure and alias matching: ID2, FOSB, ID4, SMAD6, IGF1, BMP2
